Reaction: 5,6,7,8-Tetrahydrofolate + One carbon pool <-> 10-Formyltetrahydrofolate (SABIO-RK)

Leishmania major: methenyltetrahydrofolate cyclohydrolase (EC 1.5.1.5 3.5.4.9), Q4Q9F9. Source: The enzymes of the 10-formyl-tetrahydrofolate synthetic pathway are found exclusively in the cytosol of the trypanosomatid parasite Leishmania major (PMID 19450731).
  - 5,6,7,8-Tetrahydrofolate + One carbon pool => 10-Formyltetrahydrofolate; tissue promastigote; inhibited by Methotrexate; EC50(Methotrexate) 6e-08 ± 1e-08 M, EC50(Methotrexate) 6e-08 ± 1e-08 M
  - One carbon pool + 5,6,7,8-Tetrahydrofolate => 10-Formyltetrahydrofolate; tissue promastigote; inhibited by Methotrexate; EC50(Methotrexate) 5e-08 ± 4e-08 M, EC50(Methotrexate) 5e-08 ± 4e-08 M
  - 5,6,7,8-Tetrahydrofolate + One carbon pool => 10-Formyltetrahydrofolate; tissue promastigote; inhibited by 2,4-Diamino-6-benzyl-5-(3-phenylpropyl)-pyrimidine; EC50(2,4-Diamino-6-benzyl-5-(3-phenylpropyl)-pyrimidine) 2e-07 ± 4e-08 M, EC50(2,4-Diamino-6-benzyl-5-(3-phenylpropyl)-pyrimidine) 2e-07 ± 4e-08 M
  - One carbon pool + 5,6,7,8-Tetrahydrofolate => 10-Formyltetrahydrofolate; tissue promastigote; inhibited by 2,4-Diamino-6-benzyl-5-(3-phenylpropyl)-pyrimidine; EC50(2,4-Diamino-6-benzyl-5-(3-phenylpropyl)-pyrimidine) 1.3e-07 ± 6e-08 M, EC50(2,4-Diamino-6-benzyl-5-(3-phenylpropyl)-pyrimidine) 1.3e-07 ± 6e-08 M
  - One carbon pool + 5,6,7,8-Tetrahydrofolate => 10-Formyltetrahydrofolate; tissue promastigote; inhibited by 2,4-Diamino-6-(3,4-dichlorophenoxy)-quinazoline; EC50(2,4-Diamino-6-(3,4-dichlorophenoxy)-quinazoline) 4e-07 ± 1.5e-07 M, EC50(2,4-Diamino-6-(3,4-dichlorophenoxy)-quinazoline) 4e-07 ± 1.5e-07 M
  - One carbon pool + 5,6,7,8-Tetrahydrofolate => 10-Formyltetrahydrofolate; tissue promastigote; inhibited by 2,4-Diamino-6-(3,4-dichlorophenoxy)-quinazoline; EC50(2,4-Diamino-6-(3,4-dichlorophenoxy)-quinazoline) 3.4e-07 ± 5e-08 M, EC50(2,4-Diamino-6-(3,4-dichlorophenoxy)-quinazoline) 3.4e-07 ± 5e-08 M
Leishmania major: formate---tetrahydrofolate ligase (EC 1.5.1.5 3.5.4.9 6.3.4.3), Q4Q9F9, FTHS (Q4Q735). Source: Methylene tetrahydrofolate dehydrogenase/cyclohydrolase and the synthesis of 10-CHO-THF are essential in Leishmania major (PMID 19183277).
  - One carbon pool + 5,6,7,8-Tetrahydrofolate => 10-Formyltetrahydrofolate; tissue promastigote; inhibited by 5,10-CO-THF; EC50(5,10-CO-THF) 1.1e-06 ± 4e-08 M, EC50(5,10-CO-THF) 1.1e-06 ± 4e-08 M, EC50(5,10-CO-THF) 1.1e-06 ± 4e-08 M
  - One carbon pool + 5,6,7,8-Tetrahydrofolate => 10-Formyltetrahydrofolate; tissue promastigote; inhibited by 5,10-CO-THF; EC50(5,10-CO-THF) 4.5e-06 ± 5e-07 M, EC50(5,10-CO-THF) 4.5e-06 ± 5e-07 M, EC50(5,10-CO-THF) 4.5e-06 ± 5e-07 M
  - 5,6,7,8-Tetrahydrofolate + One carbon pool => 10-Formyltetrahydrofolate; tissue promastigote; inhibited by 5,10-CO-THF; EC50(5,10-CO-THF) 5.1e-06 ± 8e-07 M, EC50(5,10-CO-THF) 5.1e-06 ± 8e-07 M, EC50(5,10-CO-THF) 5.1e-06 ± 8e-07 M
  - 5,6,7,8-Tetrahydrofolate + One carbon pool => 10-Formyltetrahydrofolate; tissue promastigote; inhibited by 5,10-CO-THF; EC50(5,10-CO-THF) 3.7e-06 ± 5e-07 M, EC50(5,10-CO-THF) 3.7e-06 ± 5e-07 M, EC50(5,10-CO-THF) 3.7e-06 ± 5e-07 M
  - 5,6,7,8-Tetrahydrofolate + One carbon pool => 10-Formyltetrahydrofolate; tissue promastigote; inhibited by Methotrexate; EC50(Methotrexate) 3.6e-08 ± 1e-09 M, EC50(Methotrexate) 3.6e-08 ± 1e-09 M, EC50(Methotrexate) 3.6e-08 ± 1e-09 M
  - One carbon pool + 5,6,7,8-Tetrahydrofolate => 10-Formyltetrahydrofolate; tissue promastigote; inhibited by Methotrexate; EC50(Methotrexate) 4.1e-08 ± 2e-09 M, EC50(Methotrexate) 4.1e-08 ± 2e-09 M, EC50(Methotrexate) 4.1e-08 ± 2e-09 M
  - 5,6,7,8-Tetrahydrofolate + One carbon pool => 10-Formyltetrahydrofolate; tissue promastigote; inhibited by 2,4-Diamino-6-(3,4-dichlorophenoxy)-quinazoline; EC50(2,4-Diamino-6-(3,4-dichlorophenoxy)-quinazoline) 6.8e-07 ± 9e-08 M, EC50(2,4-Diamino-6-(3,4-dichlorophenoxy)-quinazoline) 6.8e-07 ± 9e-08 M, EC50(2,4-Diamino-6-(3,4-dichlorophenoxy)-quinazoline) 6.8e-07 ± 9e-08 M
  - 5,6,7,8-Tetrahydrofolate + One carbon pool => 10-Formyltetrahydrofolate; tissue promastigote; inhibited by 2,4-Diamino-6-(3,4-dichlorophenoxy)-quinazoline; EC50(2,4-Diamino-6-(3,4-dichlorophenoxy)-quinazoline) 7.6e-07 ± 8e-08 M, EC50(2,4-Diamino-6-(3,4-dichlorophenoxy)-quinazoline) 7.6e-07 ± 8e-08 M, EC50(2,4-Diamino-6-(3,4-dichlorophenoxy)-quinazoline) 7.6e-07 ± 8e-08 M
  - 5,6,7,8-Tetrahydrofolate + One carbon pool => 10-Formyltetrahydrofolate; tissue promastigote; inhibited by 2,4-Diamino-6-benzyl-5-(3-phenylpropyl)-pyrimidine; EC50(2,4-Diamino-6-benzyl-5-(3-phenylpropyl)-pyrimidine) 4.4e-07 ± 5e-08 M, EC50(2,4-Diamino-6-benzyl-5-(3-phenylpropyl)-pyrimidine) 4.4e-07 ± 5e-08 M, EC50(2,4-Diamino-6-benzyl-5-(3-phenylpropyl)-pyrimidine) 4.4e-07 ± 5e-08 M
  - 5,6,7,8-Tetrahydrofolate + One carbon pool => 10-Formyltetrahydrofolate; tissue promastigote; inhibited by 2,4-Diamino-6-benzyl-5-(3-phenylpropyl)-pyrimidine; EC50(2,4-Diamino-6-benzyl-5-(3-phenylpropyl)-pyrimidine) 4e-07 ± 5e-08 M, EC50(2,4-Diamino-6-benzyl-5-(3-phenylpropyl)-pyrimidine) 4e-07 ± 5e-08 M, EC50(2,4-Diamino-6-benzyl-5-(3-phenylpropyl)-pyrimidine) 4e-07 ± 5e-08 M
Leishmania major: formate---tetrahydrofolate ligase (EC 1.5.1.5 3.5.4.9 6.3.4.3), Q4Q9F9, FTHS (Q4Q735). Source: The enzymes of the 10-formyl-tetrahydrofolate synthetic pathway are found exclusively in the cytosol of the trypanosomatid parasite Leishmania major (PMID 19450731).
  - One carbon pool + 5,6,7,8-Tetrahydrofolate => 10-Formyltetrahydrofolate; tissue promastigote; inhibited by Methotrexate; EC50(Methotrexate) 6e-08 ± 1e-08 M, EC50(Methotrexate) 6e-08 ± 1e-08 M, EC50(Methotrexate) 6e-08 ± 1e-08 M
  - One carbon pool + 5,6,7,8-Tetrahydrofolate => 10-Formyltetrahydrofolate; tissue promastigote; inhibited by Methotrexate; EC50(Methotrexate) 5e-08 ± 2e-08 M, EC50(Methotrexate) 5e-08 ± 2e-08 M, EC50(Methotrexate) 5e-08 ± 2e-08 M
  - One carbon pool + 5,6,7,8-Tetrahydrofolate => 10-Formyltetrahydrofolate; tissue promastigote; inhibited by 2,4-Diamino-6-benzyl-5-(3-phenylpropyl)-pyrimidine; EC50(2,4-Diamino-6-benzyl-5-(3-phenylpropyl)-pyrimidine) 1.7e-07 ± 1e-08 M, EC50(2,4-Diamino-6-benzyl-5-(3-phenylpropyl)-pyrimidine) 1.7e-07 ± 1e-08 M, EC50(2,4-Diamino-6-benzyl-5-(3-phenylpropyl)-pyrimidine) 1.7e-07 ± 1e-08 M
  - One carbon pool + 5,6,7,8-Tetrahydrofolate => 10-Formyltetrahydrofolate; tissue promastigote; inhibited by 2,4-Diamino-6-benzyl-5-(3-phenylpropyl)-pyrimidine; EC50(2,4-Diamino-6-benzyl-5-(3-phenylpropyl)-pyrimidine) 1.5e-07 ± 5e-08 M, EC50(2,4-Diamino-6-benzyl-5-(3-phenylpropyl)-pyrimidine) 1.5e-07 ± 5e-08 M, EC50(2,4-Diamino-6-benzyl-5-(3-phenylpropyl)-pyrimidine) 1.5e-07 ± 5e-08 M
  - One carbon pool + 5,6,7,8-Tetrahydrofolate => 10-Formyltetrahydrofolate; tissue promastigote; inhibited by 2,4-Diamino-6-(3,4-dichlorophenoxy)-quinazoline; EC50(2,4-Diamino-6-(3,4-dichlorophenoxy)-quinazoline) 3.1e-07 ± 3e-08 M, EC50(2,4-Diamino-6-(3,4-dichlorophenoxy)-quinazoline) 3.1e-07 ± 3e-08 M, EC50(2,4-Diamino-6-(3,4-dichlorophenoxy)-quinazoline) 3.1e-07 ± 3e-08 M